Regulated operon: csbA
Organism: Bacillus subtilis 168
Source: DBTBS 4.1

Genes
Genes Synonyms Direction Genome position Function COG ID
csbA
- 3615116..3615346 COG4897S

Operon evidence: terminator-probe plasmids
Reference: Boylan SA, et al. (1991)

Promoters

Binding factor Regulation Location Absolute position Binding seq.(cis-element) Experimental evidence
SigA Promoter -40:+4 3615371..3615414 ACGATTGTCCGATTCTTCATTTTTTACTATAATCAGATCAGATG Boylan SA, et al. (1991): PE DB RG
SigB Promoter -40:+3 3615427..3615469 ATGGTGATTGATTTTGGCTGAAAAGGGGTATGGTGTAAGTAGA Boylan SA, et al. (1991): PE DB RG

Terminator

Terminator sequence Absolute position Position from stop codon Free energy [kcal/mol] Downstream of
GAATACCTGCTTTTACGTTTTAAAAGCAGGTTTTTTATACACAAA
     >>>>>>>>>>     <<<<<<<<<<
3615061..3615085
31..55
-14.9
csbA
